# sEH PROTAC 1d
Type: synthetic organic

Targets:
- epoxide hydrolase 2 [Ephx2] (inhibitor, binding; pIC50 8.4; mouse; PROTAC degrader; PMID 42469598)
- epoxide hydrolase 2 [EPHX2] (inhibitor, binding; pIC50 10.4; human; PROTAC degrader; PMID 42469598)